MYB88 regulon
Arabidopsis thaliana, AGRIS AtRegNet

Regulator gene: AT2G02820, myb domain protein 88

Repressed targets (2):
- GN (AT1G13980), sec7 domain-containing protein: direct, Xie et al. 2010, PMID 20675570
- CDKB1;1 (AT3G54180), cyclin-dependent kinase B1;1: direct, Xie et al. 2010, PMID 20675570

Targets with no stated sign (11):
- AT1G07270, Cell division control, Cdc6: direct, Xie et al. 2010, PMID 20675570
- SEX1 (AT1G10760), Pyruvate phosphate dikinase, PEP/pyruvate binding domain-containing protein: direct, Xie et al. 2010, PMID 20675570
- CYCT1;1 (AT1G35440), cyclin T1;1: direct, Xie et al. 2010, PMID 20675570
- AT1G69580, Homeodomain-like superfamily protein: direct, Xie et al. 2010, PMID 20675570
- CDC6 (AT2G29680), cell division control 6: direct, Xie et al. 2010, PMID 20675570
- LBD18 (AT2G45420), LOB domain-containing protein 18: direct, Xie et al. 2010, PMID 20675570
- AT3G22870, F-box and associated interaction domains-containing protein: direct, Xie et al. 2010, PMID 20675570
- RLP38 (AT3G23120), receptor like protein 38: direct, Xie et al. 2010, PMID 20675570
- CDC2 (AT3G48750), cell division control 2: direct, Xie et al. 2010, PMID 20675570
- NAC6 (AT5G39610), NAC domain containing protein 6: direct, Xie et al. 2010, PMID 20675570
- CYCD4;1 (AT5G65420), CYCLIN D4;1: direct, Xie et al. 2010, PMID 20675570
